L-histidine biosynthesis in Listeria monocytogenes serotype 4b (strain F2365)

Class: Amino-acid biosynthesis

Sub-pathway: L-histidine from 5-phospho-alpha-D-ribose 1-diphosphate
Step 1 of 9: ATP phosphoribosyltransferase, gene hisG (LMOf2365_0597), UniProt Q722Y2, EC 2.4.2.17
  1-(5-phospho-beta-D-ribosyl)-ATP + diphosphate = 5-phospho-alpha-D-ribose 1-diphosphate + ATP [RHEA:18473]
  Location: Cytoplasm
  Function: Catalyzes the condensation of ATP and 5-phosphoribose 1-diphosphate to form N'-(5'-phosphoribosyl)-ATP (PR-ATP). Has a crucial role in the pathway because the rate of histidine biosynthesis seems to be controlled primarily by regulation of HisG enzymatic activity.
  Evidence for the pathway: by sequence model
Step 1 of 9: ATP phosphoribosyltransferase regulatory subunit, gene hisZ (LMOf2365_0598), UniProt Q722Y1
  Location: Cytoplasm
  Function: Required for the first step of histidine biosynthesis. May allow the feedback regulation of ATP phosphoribosyltransferase activity by histidine.
  Evidence for the pathway: by sequence model
Step 2 of 9: Phosphoribosyl-ATP pyrophosphatase, gene hisE (LMOf2365_0590), UniProt Q722Y9, EC 3.6.1.31
  1-(5-phospho-beta-D-ribosyl)-ATP + H2O = 1-(5-phospho-beta-D-ribosyl)-5'-AMP + diphosphate + H(+) [RHEA:22828]
  Location: Cytoplasm
  Evidence for the pathway: by sequence model
Step 3 of 9: Phosphoribosyl-AMP cyclohydrolase, gene hisI (LMOf2365_0591), UniProt Q722Y8, EC 3.5.4.19
  1-(5-phospho-beta-D-ribosyl)-5'-AMP + H2O = 1-(5-phospho-beta-D-ribosyl)-5-[(5-phospho-beta-D-ribosylamino)methylideneamino]imidazole-4-carboxamide [RHEA:20049]
  Cofactors: Mg(2+), Zn(2+)
  Location: Cytoplasm
  Function: Catalyzes the hydrolysis of the adenine ring of phosphoribosyl-AMP.
  Evidence for the pathway: by sequence model
Step 4 of 9: 1-(5-phosphoribosyl)-5-[(5-phosphoribosylamino)methylideneamino] imidazole-4-carboxamide isomerase, gene hisA (LMOf2365_0593), UniProt Q722Y6, EC 5.3.1.16
  1-(5-phospho-beta-D-ribosyl)-5-[(5-phospho-beta-D-ribosylamino)methylideneamino]imidazole-4-carboxamide = 5-[(5-phospho-1-deoxy-D-ribulos-1-ylimino)methylamino]-1-(5-phospho-beta-D-ribosyl)imidazole-4-carboxamide [RHEA:15469]
  Location: Cytoplasm
  Evidence for the pathway: by sequence model
Step 5 of 9: Imidazole glycerol phosphate synthase subunit HisF, gene hisF (LMOf2365_0592), UniProt Q722Y7, EC 4.3.2.10
  5-[(5-phospho-1-deoxy-D-ribulos-1-ylimino)methylamino]-1-(5-phospho-beta-D-ribosyl)imidazole-4-carboxamide + L-glutamine = D-erythro-1-(imidazol-4-yl)glycerol 3-phosphate + 5-amino-1-(5-phospho-beta-D-ribosyl)imidazole-4-carboxamide + L-glutamate + H(+) [RHEA:24793]
  Location: Cytoplasm
  Function: IGPS catalyzes the conversion of PRFAR and glutamine to IGP, AICAR and glutamate. The HisF subunit catalyzes the cyclization activity that produces IGP and AICAR from PRFAR using the ammonia provided by the HisH subunit.
  Evidence for the pathway: by sequence model
Step 5 of 9: Imidazole glycerol phosphate synthase subunit HisH, gene hisH (LMOf2365_0594), UniProt Q722Y5, EC 4.3.2.10, 3.5.1.2
  5-[(5-phospho-1-deoxy-D-ribulos-1-ylimino)methylamino]-1-(5-phospho-beta-D-ribosyl)imidazole-4-carboxamide + L-glutamine = D-erythro-1-(imidazol-4-yl)glycerol 3-phosphate + 5-amino-1-(5-phospho-beta-D-ribosyl)imidazole-4-carboxamide + L-glutamate + H(+) [RHEA:24793]
  L-glutamine + H2O = L-glutamate + NH4(+) [RHEA:15889]
  Location: Cytoplasm
  Function: IGPS catalyzes the conversion of PRFAR and glutamine to IGP, AICAR and glutamate. The HisH subunit catalyzes the hydrolysis of glutamine to glutamate and ammonia as part of the synthesis of IGP and AICAR. The resulting ammonia molecule is channeled to the active site of HisF.
  Evidence for the pathway: by sequence model
Step 6 of 9: Imidazoleglycerol-phosphate dehydratase, gene hisB (LMOf2365_0595), UniProt Q722Y4, EC 4.2.1.19
  D-erythro-1-(imidazol-4-yl)glycerol 3-phosphate = 3-(imidazol-4-yl)-2-oxopropyl phosphate + H2O [RHEA:11040]
  Location: Cytoplasm
  Evidence for the pathway: by sequence model
Step 7 of 9: Histidinol-phosphate aminotransferase, gene hisC (LMOf2365_1954), UniProt Q71Y90, EC 2.6.1.9
  L-histidinol phosphate + 2-oxoglutarate = 3-(imidazol-4-yl)-2-oxopropyl phosphate + L-glutamate [RHEA:23744]
  Cofactors: pyridoxal 5'-phosphate
  Evidence for the pathway: by sequence model
Step 9 of 9: Histidinol dehydrogenase, gene hisD (LMOf2365_0596), UniProt Q722Y3, EC 1.1.1.23
  L-histidinol + 2 NAD(+) + H2O = L-histidine + 2 NADH + 3 H(+) [RHEA:20641]
  Cofactors: Zn(2+)
  Evidence for the pathway: by sequence model
